WIPF1 (Homo sapiens): relations recorded in Comparative Toxicogenomics Database
Gene-to-gene relations here were derived automatically, often by joining two papers through a shared chemical. They need not mean that one gene acts on the other.

WIPF1 has its expression controlled by INS [PMID 28628672]; NOG [PMID 27188386]; TGFB1 [PMID 30165855].
WIPF1 has its state changed by ABCC1 [PMID 12018890, 23052202, 26598702]; AQP9 [PMID 15336539, 16968895, 19100828, 23563754, 25953102, 26598702]; CSF3 [PMID 22940758, 26598702]; SLC2A1 [PMID 17064664, 26598702].
WIPF1 is affected by 17beta-estradiol [PMID 21185374, 30165855]; 3-isobutyl-1-methyl-7H-xanthine [PMID 28628672]; Aflatoxin B2 alpha [PMID 30157460]; Arsenic [PMID 25304211]; Arsenic Trioxide [PMID 26598702]; CGP 52608 [PMID 28238834]; Delta(9)-tetrahydrocannabinol [PMID 29691375]; Salinomycin [PMID 19682730]; Zinc deficiency [PMID 18356318]; acrylamide [PMID 32763439]; aflatoxin B1 [PMID 27153756, 30157460]; all-trans-retinoic acid [PMID 16140955, 21934132, 33167477]; aristolochic acid A [PMID 33212167]; benzo[a]pyrene [PMID 27901495, 30157460]; bisphenol F [PMID 28628672]; calcitriol [PMID 26485663]; carmustine [PMID 15980968]; cisplatin [PMID 27392435]; cobalt dichloride [PMID 19376846]; cytarabine [PMID 21198554]; dexamethasone [PMID 28628672]; dorsomorphin [PMID 27188386]; indometacin [PMID 28628672]; ivermectin [PMID 32959892]; methyl methanesulfonate [PMID 23649840].
WIPF1 is affected by methylmercury chloride [PMID 23179753, 28001369]; nickel atom [PMID 24768652, 25583101]; nickel dichloride [PMID 17312168]; nickel sulfate [PMID 22714537]; ochratoxin A [PMID 30559759]; paracetamol [PMID 26690555]; phenylmercury acetate [PMID 26272509, 27188386]; silicon dioxide [PMID 25895662]; temozolomide [PMID 31758290]; testosterone enanthate [PMID 17440010]; trichostatin A [PMID 24935251, 26272509, 27188386]; troglitazone [PMID 19140230]; valproic acid [PMID 23179753, 24935251, 25979313, 28001369].
WIPF1 is in a complex with RORA.